Steroid biosynthesis pathway in vertebrates (adapted from Chakraborty et al
Mapping molluscan endocrinology: a systematic and critical appraisal. Konstantinos Panagiotidis, et al. Biol Rev Camb Philos Soc. 2025 Dec 16;101(2). PMC12965858, F11

Schematic representation of the steroid biosynthesis pathway in vertebrates (adapted from Chakraborty et al., 2021) which includes the conversion of steroids (cholesterol, pregnenolone, 17‐OH pregnenolone, dehydroepiandrosterone, androstenediol, progesterone, 17‐OH progesterone, androstenedione, testosterone, dihydrotestosterone, 11‐deoxycorticosterone, 11‐deoxycortisol, estrone, oestradiol (17β‐oestradiol), corticosterone, cortisol, cortisone) by their respective enzymes (STARD3, StAR‐related lipid transfer domain containing 3; CYP11A1, cytochrome P450 family 11 subfamily A member 1; CYP17A1, cytochrome P450 family 17 subfamily A member 1; HSD17B1, hydroxysteroid 17‐beta dehydrogenase 1; HSD3B2, hydroxy‐delta‐5‐steroid dehydrogenase, 3 beta‐ and steroid delta‐isomerase 2; CYP17A1, cytochrome P450 family 17 subfamily A member 1; SRD5A2, steroid 5 alpha‐reductase 2; CYP21A1, cytochrome P450 family 21 subfamily A member 1; CYP19A1, cytochrome P450 family 19 subfamily A member 1; HSD17B2, hydroxysteroid 17‐beta dehydrogenase 2; CYP11B1, cytochrome P450 family 11 subfamily B member 1; HSD11B1, hydroxysteroid 11‐beta dehydrogenase 1). Biomolecules included in the three data inventories are highlighted by colour according to the method used for their identification: grey (biomolecules that were part of the search but were not identified); green (biomolecules identified in molluscs by a chemical assay); orange (biomolecules identified in molluscs by an immunoassay); blue (biomolecules identified in molluscs at the DNA/RNA level); red (biomolecules identified in molluscs at the protein level). The level of robustness is considered higher for biomolecules identified using chemical assays (green) or at the DNA/RNA level (blue). References included in this figure are listed in Appendix S7 (Section 3.9)

Text mining of the figure suggests these Homo sapiens genes: STARD3, CYP11A1, HSD3B2, CYP11B1, CYP17A1, HSD11B1, HSD17B2, CYP19A1, HSD17B1, SRD5A2
